mmp25b (ZFIN:ZDB-GENE-100308-4)
GO-CAM causal activity model. Organism: Danio rerio.

Annotated activities:
- mmp25b has metallopeptidase activity [mutant phenotype: PMID 21292002]
- mmp25b acts causally upstream of or within sensory neuron axon guidance [mutant phenotype: PMID 25074687]